Regulon: MGA2 regulon (part 2 of 3)
Species: Saccharomyces cerevisiae S288c
Database: YEASTRACT+
Systematic name: YIR033W
Product: Mga2p
Targets: 4501 genes: 26 with DNA binding evidence, 4500 with expression evidence, 25 with both
Sign: positive means that the factor raises the gene's expression

EST2, BUD6, SFH1, TMA10, NMA1, CHS5, MID2, NUP2, SGD1, VRP1, FKS1, YLR345W, KAP95, YLR349W, ORM2, NIT3, LUG1, BUD8, TAL1, ATG33, RSC2, DCR2, STE11, NMD4, GRX8,
MDM30, SSQ1, ARC18, ROM2, VID22, STP3, FBP1, SEC61, CTF3, SMC6, IKI3, VAC14, REH1, STE23, CCW14, ART10, ATP10, COX8, VPS33, AFG2, SKI2, BDF1, DUS3, SFP1, DUS4,
GAG1, UTP21, VIP1, PUN1, VPS36, CDC73, YLR419W, URA4, RPN13, DCK1, ATG17, SPP382, TUS1, MAG2, CRN1, SEN1, ATG23, CNA1, ECM30, CAR2, MRPL4, SEC39, ECM7, NGK1, VMA6,
LEU3, RIF2, FMP27, PDP3, NBP1, YLR462W, YLR463C, YLR464W, YLR465C, COS3, YML131W, ERO1, MSC1, RSC9, TUB3, GTR1, NDI1, YML119W, NAB6, YML116W-A, VAN1, BUL2, COQ5, YML108W, PML39,
URA5, SEC65, MDM1, NUP188, CAC2, TSL1, TAF13, YML096W, RAD10, GIM5, UTP14, PRE8, RPM2, YML090W, UFO1, ALO1, TUB1, TDA9, DUS1, CFF1, CPR3, BET5, HMG1, FPR3, TCB3,
COG8, DAK1, POB3, ITT1, ERV41, ORC1, TEM1, OGG1, NTE1, CMP2, SPC2, CYB2, GAL80, AIM32, RSE1, GSF2, PRP39, CAT2, VPS71, YMD8, CGI121, AMD1, SRC1, RAD52, NDC1,
RCF1, USA1, YML6, UNG1, OST6, YML018C, PSP2, PPZ1, UBX2, ERV25, RAD33, SPT5, YML009W-B, MRPL39, ERG6, MIN4, YAP1, GIS4, TRM12, GLO1, YML003W, CDC5, MIX17, MVP1, TAF4,
PLB1, ADI1, ANY1, SEC59, ERG5, SOK2, STB4, FMS1, MAC1, UBC7, MSS1, MRPL3, PEX12, YMR027W, TAP42, FAR8, RSF1, EIS1, HOF1, ARP9, RCH1, IMP2, MIH1, MSN2, CCS1,
ARA2, IOC4, NUP116, YMR052C-A, STV1, AAC1, FET3, SAM37, RNA14, ARG7, RIM9, AEP1, TVP18, ABF2, IRC21, PDS5, VPS20, SEC14, NAM7, ADH3, YMR085W, SEG1, PDL32, VBA1, YTA12,
YMR090W, NPL6, AIP1, UTP15, CTF13, MTG1, ATP25, YMR099C, MUB1, LAF1, YMR103C, YPK2, PGM2, SPG4, MYO5, HFD1, EUC1, FOL3, MGR3, SPC24, ASI1, YMR119W-A, NCW1, PKR1, EPO1,
SAS2, ECM16, POM152, ERG29, GID8, GAT2, PSO2, RIM11, SIP5, RPL13B, NDE1, LDO45, SWP1, IMP1, NUP53, RIM13, YMR155W, TPP1, AIM36, CVM1, DNF3, MSS11, MME1, MLH1, CEP3,
ALD3, ALD2, EAR1, DDR48, YMR173W-A, ECM5, MMT1, FPY1, CTL1, YMR181C, RGM1, SSO2, ADD37, RTP1, YMR187C, MRPS17, SGS1, SPG5, GYL1, MRPL24, YMR194C-A, YMR196W, VTI1, CIK1, ROT1,
RAD14, TOM40, HFA1, ERG12, MGL2, DML1, EFR3, SCJ1, SKY1, TRS130, ESC1, ERG8, FMP42, FSH2, UBP8, MRE11, MTF1, PEP5, FUS2, TRI1, RNH1, RNA1, BCH1, DFG5, CUS1,
YHM2, RPL20A, ZRC1, FAA4, RKR1, GAD1, HOR7, MLO1, YMR253C, COX7, PET111, TRM732, TIF11, TPS3, YMR262W, CUE1, YMR265C, RSN1, PPA2, PRP24, URA10, SCS7, BUL1, PRM15, GPI12,
AEP2, RIT1, YKU70, DSS1, ABZ2, GSR1, LCB1, PRC1, DYN3, YME2, UBP15, SCW10, NIP1, GLC8, ELP6, TGL3, PRE5, YMR315W, DIA1, ADH6, FET4, YMR320W, YMR324C, COS1, SNO2,
SNZ2, THI12, AAD14, RPD3, PEX6, MDJ2, PFA3, LEM3, KRE1, VNX1, ABH1, PHA2, EMW1, RFA2, SKP2, ZIM17, MCK1, MRPS18, BXI1, YPT11, TOS6, CLA4, MON2, MRX6, RIM21,
MSB3, MID1, SEC21, CUS2, YNL285W, MRPL10, WSC2, POP3, HCH1, MET2, BOR1, GOR1, TOF1, LYP1, PIK1, IST1, PDR17, POL2, ORC5, LTO1, ATX1, DSL1, FOL1, GIS2, RTC4,
MRPL17, MPA43, CRS1, VPS75, CWC25, SLA2, ZWF1, NAR1, LAP3, KEX2, YTP1, YNL234W, BNI4, CSL4, PDR16, ELA1, URE2, CNM67, SQS1, SSU72, ADE12, ALG9, PPN2, RAP1, PEX17,
VID27, MRX7, YNL208W, RTT106, SPS18, PSY2, NNR1, GCR2, YNL198C, WHI3, YNL195C, YNL193W, CHS1, DUG3, SRP1, UBP10, MRPL19, NPR1, PBR1, MRPL22, TDA7, MDG1, APC1, PSD1, FMP41,
SKO1, YNL165W, IBD2, RIA1, CBK1, YGP1, ASI2, PGA1, IGO1, NSG2, CUZ1, YCK2, GIM3, RPC31, PGA2, ALF1, LSM7, YNL146W, MEP2, YNL140C, THO2, SRV2, NAM9, YNL134C, TOM22,
CPT1, NRK1, FAR11, SPC98, ESBP6, NMA111, TOM70, NCS2, DCP2, DMA2, YNL115C, RPC19, CYB5, YNL108C, YAF9, INP52, POL1, AVT4, MIC27, OCA1, RAS2, PHO23, YNL095C, APP1, YPT53,
YNL092W, NST1, RHO2, MKT1, END3, SAL1, PMS1, SWS2, EOS1, TPM1, APJ1, MLF3, MSK1, LAT1, FKH2, AQR1, MTQ1, GCD10, YNL058C, OCA2, VAC7, MSG5, COX5A, COG5, SFB2,
ALG11, LAP2, COG6, YNL040W, BDP1, GPI15, IDH1, NCE103, SIW14, CRZ1, SAM50, SSN8, FAP1, RCM1, ARK1, PBI2, HEF3, YNL011C, PYP1, ASI3, SIS1, LST8, MRP7, HRB1, PET8,
RLP7, DOM34, CIT1, ATO2, SWM2, ATG3, LRO1, CSE2, PRP2, URK1, YNR014W, SMM1, ACC1, TIM23, RCF2, YNR021W, SNF12, SEC12, BUD17, ZNG1, SSK2, PPG1, ABZ1, SOL1, EGO4,
ARC35, MRPS12, ZRG17, MRX15, MVD1, PET494, FPK1, YNR048W, LYS9, POP2, NOG2, YNR061C, PUL4, YNR066C, YNR068C, HXT17, AIF1, COS10, AAD15, BDS1, YOL159C-A, CSS3, ENB1, IMA2, YOL153C,
GRE2, DCP1, PSF3, NOP8, PPM2, ARG8, RTC1, PFK27, HRT1, ALR1, VPS68, YGK3, MDH2, TRM13, TRM11, HRP1, SMF1, RPL18A, MCH4, RRI2, MSN1, SKM1, MSB4, MDY2, SHR5,
INO4, YOL107W, NDJ1, ITR2, TPT1, PKH2, SDD3, WRS1, COQ3, HMI1, RFC4, HAL9, MPD2, DUF1, MHF1, PHM7, ATG34, ATG19, IRA2, AVO1, BRX1, MDM20, YOL075C, DSC2, THP1,
SDH5, NBA1, HST1, RTG1, INP54, MET22, CRT10, APM4, PRS5, MAM3, GPD2, YOL057W, GPM3, THI20, PSH1, DDR2, SPE2, GAL11, GSH2, RRT8, PSK2, NTG2, NGL1, RPP2A, PRE6,
YOL036W, SMC5, MSE1, OPI10, SIL1, YAP7, MIM1, LAG2, IFM1, TSR4, DIS3, TAT2, TOS7, TLG2, ESC8, CMK2, YOL014W, HRD1, HTZ1, PLB3, RCL1, MDM12, COQ10, CSI2, SIN3,
PFA4, PHO80, RRP6, ALG6, YSP3, UTP23, TSR3, SGT2, SLG1, AUS1, RTS1, YOR015W, ERP4, YOR019W, HSP10, SFM1, DDL1, BUB3, STI1, DFG16, CRS5, EXO1, AKR2, SHE4, PEP12,
CYC2, CKB2, IRC23, STD1, RAT1, TMC1, VHS3, ASE1, SLD7, YOR062C, CYT1, ALG8, GYP1, NRT1, CDC21, UFE1, SKI7, RTS2, DIA2, TGL5, OST3, TCB1, YVC1, VPS21, PTC5,
TMA46, ECM3, CMR2, ARF3, RKI1, YOR097C, NUP1, KTR1, RAS1, OST2, PIN2, YOR105W, INP53, YOR111W, TRS33, RPO31, RPT5, RIO1, GCY1, UBP2, IAH1, RGA1, ORT1, YOR131C, VPS17,
EFT1, IDH2, SIA1, RUP1, ARP8, LSC1, THI80, MDM32, SMP3, MRPL23, RPB2, ATG40, SLP1, ISN1, PUP1, SME1, PNS1, YRR1, GET4, SEY1, SWT1, GLN4, LCB4, YRM1, DCS2,
MED4, ALE1, HEM15, SYC1, LAS17, TUF1, MSB1, LIP5, MCA1, BFR1, MRM1, DED1, GEP3, RET1, PTP2, NPT1, MGM1, STE4, SAS5, AIM41, RFC1, STE13, RCN2, MCT1, DSC3,
RPB8, ISU2, HER1, MCP1, WTM1, MKK1, MGE1, KIN4, DFR1, YOR238W, ABP140, MET7, PUS7, ESA1, DGA1, ENV9, CLP1, SEC63, TRE2, CDC31, HNT3, RPT4, GPN2, DSE3, HRK1,
PAC1, TPO4, MOD5, RIM20, FSH3, PLP2, HUA2, RDL2, MPD1, SNF2, YPK9, YOR292C, RRS1, UAF30, TIM18, MBF1, BUD7, CPA1, ISW2, BIL1, SLY41, SNU66, DGK1, SPS4, SFG1,
COT1, FAA1, HSH49, GNT1, PMT3, PRO2, FRT1, MYO2, SNC2, PDR10, SCD5, VMA4, MRS2, ALA1, KRE5, TEA1, RPA190, REV1, PYK2, MNE1, SOG2, MSC6, GDS1, CIR2, SNX3,
HAP5, PDE2, PRE10, PIP2, YOR364W, RAD17, MRS6, GPB1, NDD1, ALD4, GDH1, RDR1, FRE3, YOR385W, PHR1, YOR389W, HSP33, YPL278C, YPL277C, SAM3, SAM4, PBI1, MDL2, DIP5, YPL264C,
KEL3, FUM1, CUB1, APM1, THI21, YPL257W, CLN2, HFI1, ATG41, GYP5, GAL4, YPL247C, RBD2, YPL245W, SRP68, IQG1, HSP82, ENV7, RVB2, VMA11, NSL1, SSO1, YPL229W, CET1, ALG5,
MMT2, FLC1, PCL8, BMS1, CBP3, THI6, LEA1, PUS1, TYW1, PGC1, TPK2, AFT2, ETL1, RPL7B, OXR1, RSA1, MIY2, POS5, UIP4, MRN1, RTT10, CTI6, TCO89, PPQ1, CBC2,
CUP9, TRE1, SPT14, MRPL40, COX10, MEX67, MRX4, MLH3, SVS1, YPL162C, BEM4, CDC60, PET20, AIM44, TGS1, PRM4, KIP2, PEP4, RRD2, PRP46, YPL150W, ATG5, PPT2, PXA1, NOP53,
KES1, FRK1, MKK2, UME1, GIP3, ISU1, ODC1, COX11, TAF14, HHO1, NAN1, KAP120, SPC29, TFB2, VPS30, MRP51, IDI1, HOS3, BEM3, CAR1, GDE1, YPL108W, DPC25, SSE1, MSD1,
FMP30, ELP4, ATG21, INA17, MGR2, SEC62, NOG1, GLR1, RLM1, YPL088W, YDC1, ELP3, BRO1, SEN54, MOT1, RPS9A, ATP4, GPI2, GCR1, YTA6, YPL071C, MUK1, BTS1, HTC1, RGL1,
VPS28, CWC27, ALD6, MFM1, GRX5, SUR1, LGE1, LEE1, KTR6, OAZ1, ARL3, MNN9, DIG1, CAM1, ELC1, SSN3, MRX11, PMA2, YFS1, SUV3, ERG10, SKS1, RMI1, RAD1, ULP1,
CTF19, IRC15, SWI1, HST2, CIP1, MRPS16, RRP12, RET3, RQC2, TFC8, NCR1, LSP1, ULA1, SNF8, HAT1, PDH1, YPR003C, ICL2, HAA1, SUT2, RPA135, MRX21, CMR3, YPR015C, DSS4,
MCM4, ATP20, AGC1, SDD4, EAF3, YME1, CCL1, ATH1, YOP1, APL4, NTO1, HTS1, ARP7, ERV2, TIP41, PUF2, THP3, TAH18, ATG11, MAK3, NHP6A, YPR053C, SEC8, TFB4, YMC1,
ARO7, JID1, ROX1, UBA3, ISA2, HOS1, MED1, YPR071W, LTP1, OPY2, MDM36, YPR084W, ASA1, SUA7, SRP54, YPR089W, YPR090W, NVJ2, ASR1, RDS3, SYT1, LEC1, TMH18, MRPL51, SNT309,
RPL11A, PRE2, FHL1, COG4, YTH1, RPN7, GLD1, DBF20, MRD1, RGC1, HOB2, MRI1, CLB2, CLB5, THI22, AXL1, CTR1, YLH47, ANT1, SCD6, NAT3, MSS18, CTF4, RRP9, MEP3,
KAR3, YPR146C, YPR147C, YPR148C, NCE102, URN1, PIN3, NCA2, TPO3, TDA6, CUR1, KRE6, GPH1, ORC4, TIF3, MMS1, RHO1, NUT2, JIP5, YPR172W, VPS4, CSA1, DPB2, BET2, PRP4,
AOS1, SEC23, DPM1, GDB1, ATG13, PZF1, MLC2, RPC82, QCR2, SGE1, ARR1, ARR2, YPR202W, YPR203W, AI1, AI2, AI3, AI4, AI5_ALPHA, AI5_BETA, ATP8, BDH2, CNE1, GPB2, ACS1,
FLC2, OAF1, AIM2, GEM1, PTA1, ERV46, CDC24, CLN3, CYC3, RBG1, FUN12, FUN19, POP5, PRP45, SNC1, MYO4, FRT2, SAW1, DRS2, LTE1, PMT2, CCR4, FUN30, PSK1, TPD3,
NTG1, SYN8, DEP1, CYS3, SWC3, MDM10, SPO7, FUN14, ERP2, SSA1, VPS8, TFC3, NUP60, ERP1, SWD1, RFA1, SEN34, KIN3, CDC15, PAU7, UIP3, KTD1, DFP2, MST28, OSH1,
FLO1, YAR053W, YAR060C, IMD1, YBL113C, YBL112C, YBL111C, YBL109W, PKC1, SEA4, RTG3, ECM21, ATP1, BNA4, BRN1, MRX3, ROX3, SCS22, MAP2, MRP21, AVT5, TEL1, BOI1, CDC27, ALG3,
PET112, NUP170, ATG8, AAR2, KTI11, AST1, UBP13, PRX1, SKT5, YEL1, SHP1, PTH2, PTC3, YBL055C, TOD6, SAS3, PIN4, SEC17, MOH1, RRT1, EDE1, PSY4, COR1, FUI1, PRE7,
ERD2, URA7, MRPL16, APL3, YBL036C, STU1, RIB1, HEK2, SHE1, YBL029C-A, RRN10, NCL1, MCM2, PIM1, HAP3, RFT1, PEP1, ACH1, RRN6, SCT1, LAA2, ALK2, HIR1, PDR3, HTA2,
ECM15, NTH2, RER2, COQ1, GPI18, RCR1, UGA2, DSF2, FLR1, IPP1, YBR013C, GRX7, MNN2, CPP1, KAP104, GAL1, POA1, CHS3, SCO2, OLA1, ETR1, YBR027C, YPK3, CDS1, EDS1,
HMT1, PDX3, CSG2, SCO1, CHS2, ATP3, FAT1, CST26, TCM62, GIP1, ZTA1, FMP23, REB1, RFS1, YBR053C, YRO2, PRP6, MRX18, MUM2, UBP14, TSC3, AKL1, TRM7, YBR062C, CNM1,
NRG2, BAP2, YBR071W, HSP26, RDH54, PFF1, YBR075W, SLM4, RPG1, SEC18, UBC4, YBR085C-A, IST2, RFC5, POL30, KHA1, TOK1, SRS2, GWT1, TRL1, EXO70, ALY2, IML2, ARP4, PRY1,
NET1, SMC3, JEM1, PSF2, ARG2, YJL070C, YJL068C, MPM1, DLS1, NUP82, BNA3, BIT61, IKS1, ZAP1, LOG1, TIM54, PEP8, IRC8, MTR4, UBX6, AIM22, GYP6, MHP1, NUP192, SNX4,
TAD2, KAR2, BET4, MAD2, SDC25, YPR204W, CSH1, LYS20, YEL076C, YEL076C-A, YER053C-A, LYS21, GIP2, HXT12, YRF1-8

Microarray analysis - WT vs TF Deletion (indirect evidence; Kelley 2009, PMID 19503593). Strain BY4741. Condition: Single colony overnight growth in 10 mL of YPD at 30°C resuspended in 100 mL of YPD media at an OD600 of 0.1 and placed in an orbital shaker at 30°C. Yeast cells grown to OD600 0.6 and treated with 0.1 mM H2O2 for 45 minutes. Transcription factor gene deletion. Genes negatively regulated (3572):
NHP6B, YBR090C, PHO3, PBY1, RXT2, YBR096W, VPS15, MMS4, FES1, EXO84, SIF2, VID24, SND3, IML3, AIM3, CMD1, ALG1, YSA1, RAD16, LYS2, YBR116C, TKL2, CBP6, MRPL36, PTC4,
TPS1, VMA2, OPY1, SHE3, CCZ1, AGP2, HSL7, CKS1, MEC1, YBR137W, ATG42, IRA1, BMT2, MAK5, MRPS9, RTC2, ARA1, TBS1, APD1, RPB5, CNS1, ICS2, AMN1, IFA38, CDC28,
TOS1, EXO5, ARL1, UBS1, TYR1, POP7, PEX32, SSE2, NPL4, SEC66, SMY2, SWD3, ECM31, EHT1, FZO1, SMP1, YPC1, MBA1, NTC20, YBR190W, RIM2, MED8, MSI1, YBR197C, TAF5,
KTR4, BEM1, DER1, MCM7, COS111, LDH1, KTR3, FTH1, DUR12, ERV15, AME1, NGR1, SDS24, HPC2, YBP1, ATG12, YBR220C, PDB1, PCS60, TDP1, YBR225W, MCX1, SLX1, ROT2, OM14,
SWC5, PBP2, ARC40, VHC1, ABD1, PRP5, THI2, VVS1, GPX2, ISW1, RRT2, ENP1, SPO23, MRPS5, SRB6, TRS20, MTC4, RCF3, RIB5, POP4, YBR259W, RGD1, TAE1, MIC12, SHM1,
YPT10, SDH8, BIT2, HSM3, UBX7, CHK1, PPS1, DPB3, SAF1, MRPL27, SSH1, YBR284W, APE3, YBR287W, APM3, BSD2, VBA2, PCA1, MAL33, MAL31, MAL32, COS2, GEX1, CHA1, VAC17,
KRR1, PRD1, PBN1, LRE1, APA1, KTA1, POF1, EMC1, PDI1, GLK1, GID7, GFD2, GRX1, LSB5, RRP7, BIK1, HBN1, AGP1, NFS1, DCC1, BUD3, GBP2, SGF29, ILV6, STP22,
PGS1, CDC10, MRPL32, YCP4, CIT2, DFP3, SAT4, RVS161, ADP1, POL4, CTO1, CWH43, SRD1, YCR018C-A, MAK32, PET18, HSP30, YCR023C, SLM5, PMP1, FEN2, RIM1, SYP1, BPH1, SNT1,
RRP43, RBK1, BUD5, TAF2, YCR043C, BUD23, RSC6, CTR86, PWP2, YIH1, RAD18, CPR4, IMG2, RSA4, SOL2, FUB1, PAT1, SRB8, AHC2, TRX3, TUP1, ABP1, YCR090C, CDC39, CDC50,
EMA35, RDS1, AAD3, COS7, YDL247W-A, THI13, LRG1, ADY3, GUD1, AIM6, PHO13, YPD1, GYP7, MFG1, BRE4, PTP1, HO, GCS1, SHS1, WHI4, HBT1, FMP45, DTD1, TIM22, RRI1,
GDH2, SHR3, CWC2, YCX1, RTN2, ACK1, MRPL11, MGT1, YDL199C, SEC31, NUS1, ARF1, UFD2, RBS1, PPH22, VMA1, INH1, AIT1, PCL9, DLD2, YDL177C, GID12, AIR2, DLD1, PAR32,
UGA3, SFA1, NRP1, FAP7, CDC36, CDC9, DHH1, STE7, DMO2, CLB3, MSH5, RPC53, ATG9, RPN5, LDB17, COP1, YDL144C, CRD1, BPL1, RGT2, ARF2, RDI1, PPH21, SRF1, CDC53,
STF1, CDC48, HNT1, YDL124W, SNA4, UBP1, EXP1, YFH1, CYK3, NUP84, IWR1, ATG20, RRP42, TMA17, MSS2, PHO2, NSE4, QRI7, QRI1, POL3, DUN1, SNU23, RPN6, YDL096C, PMT1,
PMT5, UBX3, RAM1, NUR1, ASM4, LUC7, YDL086W, SUB2, THI3, MDH3, VAM6, RXT3, BRE1, AHK1, YET3, CBS1, COX9, IDP1, UBC9, SYO1, TSR1, USO1, YDL057W, PSA1, MCH1,
LHP1, STP4, SIT4, NPC2, MRP10, FAD1, MTF2, PRP11, NAT1, PUS9, GPR1, DBP10, PRP9, ARP2, MPS1, MRX9, RTK1, DIA3, GPD1, GPM2, RPN4, OSH2, ERP3, CDC7, TSC13,
SLX5, GRX6, APC11, RPT2, PTC1, ATP16, MCD1, NHP10, RMD1, NTH1, YRB1, RCR2, RAD57, MAF1, TRP1, SNQ2, PSF1, RAD61, KCS1, DAS2, FAL1, ATG31, SES1, NSI1, VPS54,
REG1, RAD28, MIX14, PST2, MRH1, LYS14, CPP3, ARO3, EHD3, KRS1, ENA2, ENA1, RSM10, YDR042C, NRG1, RPC11, BAP3, HEM12, DET1, DBF4, CDC34, PST1, EMC10, YOS9, TGL2,
UBC5, YDR061W, LCB2, AIM7, RRG1, RTR2, OCA6, DOA4, FMP16, PAA1, IPT1, SNF11, TPS2, PPH3, RAD55, SED1, SHU2, PET100, TFB5, VPS41, STN1, RRP8, TVP23, AFR1, SSS1,
RRP1, ILT1, RLI1, UBC13, DNF2, YDR095C, GIS1, MSH6, GRX3, BMH2, TVP15, ARX1, STE5, SPO71, TMS1, TMN2, YDR109C, ALT2, MRPL1, TMA64, APC4, TRM1, KIN1, INO2, YDR124W,
ECM18, SWF1, ARO1, MTC5, SAC6, YDR131C, MRX16, YCF1, RGP1, HPR1, DOP1, PEX7, TAF12, EKI1, KGD2, NUM1, CTH1, GIR2, RPA14, HOM2, SAC3, SSY1, ACL4, NBP2, SEC1,
TRM82, SEC5, TAF10, CDC37, STB3, SEC7, HSP42, SUP35, ARG82, HMO1, RSM24, UBC1, SDH4, CSN9, NVJ3, SCC2, PLP1, ATC1, UPS3, CCT6, SLY1, RVB1, HST4, MSS116, REF2,
CAB5, CBS2, RKM2, SPC19, RAV2, COQ4, MSC2, EBS1, UME6, MSS4, CPP2, GCD6, TCP1, UPC2, AHA1, ADR1, RAD9, MFB1, GTB1, YDR222W, HTB1, HTA1, ADK1, SIR4, PCF11,
IVY1, COX20, HEM1, PRP42, FMN1, MRPL7, SEC26, YDR239C, BUD26, AMD2, PRP28, PEX5, MNN10, VHS1, YDR248C, YDR249C, PAM1, BTT1, CHL4, RMD5, RKM4, HSP78, SWM1, EXG2, YDR262W,
DIN7, AKR1, PEX10, HEL2, CIA1, CCC2, GLO2, TLD1, PMP3, MTH1, RNH202, RRP45, MRX10, GCN2, ZIP1, MGP12, INM2, NSE3, RTT103, HRQ1, SRP101, SSD1, MHR1, SUR2, ATP5,
PRO1, CFT1, RSC3, CPR5, HNT2, PFU1, SRB7, TFB1, PIB1, OMS1, MCM21, YFT2, SWA2, MRPL35, UTP4, YCG1, YSP2, SKP1, PEX3, UBX5, GPI8, IRC3, RQC1, SWR1, MSN5,
MRX8, MRPS28, YDR338C, HXT6, YDR344C, SVF1, MRP1, ATP22, SBE2, YPQ2, TRR1, TRP4, SPC110, GGA1, EAF1, BCP1, TFC6, ESC2, CDC40, KEI1, YPR1, XRS2, CTS2, VPS74, FRQ1,
BCS1, ARH1, ATP17, LSM6, RGA2, SDH6, ARO10, COI1, NKP1, EFT2, MUS81, CIN10, SAC7, UBA2, IAT4, SPT3, SHE9, RPT3, SXM1, NCB2, UTP5, URH1, RPB7, MRP20, PDR15,
TRS120, SIZ1, DFM1, ERD1, YDR415C, RAD30, ARO80, SIP1, CAD1, SNX41, RPN9, BNA7, TIF35, CYM1, NPL3, YDR433W, GPI17, PPM1, LRS4, DOT1, APT2, SSN2, YDR444W, ADA2, UTP6,
YHP1, PPN1, TSA2, GUK1, NHX1, HEH2, PFA5, SPP41, PKH3, TLG1, UGO1, PRP3, YDR474C, JIP4, SNF1, SNM1, KRE2, VPS52, VPS72, VPS60, SLD5, PKH1, VPS3, PUF6, ITR1,
LCD1, PLM2, SAM2, LPP1, SPG3, PSP1, GMC1, GIN4, GNP1, SMT3, SDH7, EMI1, GRX2, SLF1, EMI2, GRH1, EUG1, FPR2, AGE1, RBA50, HLR1, QCR7, APA2, CAB1, HSP31,
FDC1, IRC4, YDR541C, YEL077C, YEL075W-A, YEL075C, YEL074W, YEL073C, RMD6, DLD3, HPA3, SIT1, AVT2, PRB1, PCM1, HAT2, POL5, MAK10, VMA8, RML2, TCA17, GLY1, GTA1, GDA1, UTR4,
RAD23, MCM3, SPF1, ECM10, BUD16, YEL025C, RIP1, YEL023C, TIM9, PXP1, MMS21, PMP2, NPP2, EDC3, VAC8, UBC8, GLC3, GCN4, YEA6, VAB2, YEA4, WBP1, MNN1, NOP16, PMI40,
FMP52, TMA20, SEC3, YER010C, PRE1, PRP22, HEM14, BIM1, AFG3, GPA2, RPN3, PRO3, GCD11, MIG3, YPT31, ZRG8, YER034W, EDC2, PHM8, HVG1, YER039C-A, GLN3, YEN1, MXR1, SAH1,
ERG28, ACA1, SAP1, CAJ1, ISD11, TPA1, JHD1, HOM3, PIC2, HMF1, PCL6, FCY21, CEM1, GPP2, THO1, VHR2, RRT13, RGI1, ARG56, TDA2, ALD5, YOS1, PTP3, YER076C, MRX1,
ICP55, YER079W, AIM9, SER3, ILV1, SBH1, PTC2, TRP2, MET6, IES5, TSC11, AIM11, PUP3, SHC1, UBC6, AST2, RTT105, NUP157, GLE2, FLO8, KAP123, SWI4, TMN3, BOI2, SPR6,
SLX8, SHO1, AVT6, GLO3, YCK3, DSE1, RSP5, NSA2, LCP5, SAK1, COM2, PMD1, GLC7, YER134C, GDI1, RTR1, EMP65, COX15, UBP5, SCC4, SPT15, PEA2, SPI1, UBP3, YER152C,
OXA1, BEM2, COG3, YER158C, GCG1, CHD1, DNF1, BCK2, CCA1, RPH1, ADK2, RAD3, BRR2, GRX4, TMT1, ECM32, PDA1, ISC10, FMP10, FAU1, TOG1, PUG1, YER186C, YER189W, YFL066C,
YFL065C, YFL064C, COS4, SNO3, SNZ3, THI5, AAD16, AAD6, AGP3, AQY3, ALR2, SWP82, EMP47, RGD2, OTU1, LAM5, FET5, ACT1, YPT1, TUB2, MOB2, RPL22B, MIL1, RIM15, HAC1,
AGX1, CAK1, CAF16, STE2, BST1, EPL1, BUD27, FRS2, LPD1, HSP12, IES1, CDC4, BLM10, YFL006W, SEC4, VTC2, DEG1, NIC96, RPN11, SAD1, YFH7, UBP6, MIC19, CMK1, GSY1,
IGD1, YFR018C, FAB1, CSS2, ROG3, LSB3, HIS2, ULI1, ECO1, MET10, SMC2, PHO4, RSC8, IRC5, OSW7, SAP155, ERJ5, KEG1, IRC6, CNN1, BNA6, KGD4, PRE4, RET2, RPN12,
HXK1, IRC7, MNT2, ADH4, FZF1, HXK2, RTG2, RMR1, PDE1, BRR6, RAI1, TAD1, ANK1, KAP114, CSE1, TAN1, SAP4, SHE10, VID30, SDT1, NIF3, MDM34, NCS6, YPT32, SIP2,
SPT16, CHC1, YGL204C, MCM6, EMP24, MDS3, DSD1, GCN1, COX13, CDC55, YGL188C, COX4, YGL185C, STR3, GTS1, TOS3, MPT5, XRN1, NUP49, ROK1, SUA5, PMR1, CUP2, YRB30, RAD54,
SUT1, AIM14, YGL159W, ARI1, AMS1, CDC43, INO80, ARO2, RRT6, TIP20, ROG1, MRF1, GPI10, HUL5, YGL140C, FLC3, SEC27, MRM2, RPL1B, PCL10, SNT2, RSM23, SCS3, MON1, NAB2,
GPG1, PRP43, COQ8, ARO5, CDC20, SNF4, YGL114W, TAF6, NSA1, CUE3, RMD9, MLC1, ARC1, VPS73, SEH1, LSG1, USE1, SRM1, TOS8, VPS45, PAN2, SPC105, NUP145, NBP35, LIF1,
MMS2, GUP1, MIY3, MPC1, KXD1, DBP3, RPL7A, MPS2, HSF1, YGL072C, AFT1, RPB9, MNP1, NPY1, SGF73, ALG2, PUS2, PYC1, DUO1, YBP2, PKP2, RAD6, GEP7, SDS23, ERV14,
PRM8, MST27, TYW3, TIF4632, RPT6, RNA15, DST1, HEM2, OCH1, PNC1, VIR1, SCW11, CWH41, PIB2, STT3, GET1, CKB1, JAC1, KAP122, PUF4, SCL1, MPO1, PMC1, COG7, RPN14,
CDH1, ERP6, ERG26, SWC4, CUL3, PEX31, TFG2, PRP18, ECT1, STF2, NMA2, YGR011W, MCY1, SNU71, MSB2, EAT1, YGR016W, UGA1, MTL1, YGR026W, MSP1, ERV1, POP6, IMO32, GSC2,
TIM21, CAX4, YGR039W, KSS1, BUD9, NQM1, RME1, TAM41, TFC4, FMP48, YGR054W, MUP1, RSC1, LST7, PEF1, ERG25, COX18, SPT4, VHT1, YGR067C, ART5, ROM1, ENV11, YGR073C, PRP38,
MRPL25, PEX8, YGR079W, TWF1, TOM20, MRP13, PIL1, CTT1, NNF2, UTP22, PRP31, DBF2, DRN1, VAS1, RRP46, ASK10, ESP1, TEL2, MDR1, GTF1, VMA21, VOA1, CLD1, YGR111W, SHY1,
DAM1, SPT6, YGR117C, COG2, MEP1, YGR122W, YGR122C-A, VSB1, YGR127W, YGR130C, PHB1, PEX4, CAF130, PRE9, LSB1, YGR137W, TPO2, VPS62, BTN2, SKN1, ECL1, NAT2, GPC1, RSR1, GTO1,
CHO2, MTR3, RTS3, GTR2, CLC1, PEX35, PUS6, MSM1, RBG2, CBP4, ERG1, RNR4, TIM13, QCR9, UBR1, TFG1, CRH1, HIP1, XKS1, SKI6, SNG1, YPP1, YGR201C, YCH1, CIR1,
SER2, TRX2, ZPR1, SLI1, RTA1, RSM27, CRM1, MRPL9, PET54, HSV2, DIE2, SMI1, PHB2, NAS6, PHO81, MIC26, YGR237C, PFK1, MPC3, LSC2, BRF1, SOL4, RIE1, NOP19, GCN5,
PUP2, COQ6, GND2, MTM1, RAD2, APL6, BUD32, SAY1, MES1, YGR266W, FOL2, HUA1, SLH1, SCW4, YOR1, BGL2, ERV29, IMA1, MAL13, COS6, YRF1-3, YHL050C, YHL049C, COS8, DFP4,
YHL042W, CBP2, MUP3, VMR1, SBP1, RPL8A, GUT1, ECM29, OCA5, RIM101, YHL026C, NPR3, AIM17, APM2, YHL017W, DUR3, YLF2, PRS3, YAP3, YHL008C, STE20, LAG1, RPL14B, QCR10, LEU5,
TCD1, STP2, SOD2, TDA3, VPS29, YSC84, YSC83, ARG4, MAS2, RPN1, DAP2, YHI9, SLT2, RRM3, ERC1, YHR033W, BRL1, PUT2, RRF1, MSC7, NCP1, DOG2, DOG1, DDE1, INM1,
COX6, CIC1, YHR054C, RSC30, CPR2, MED6, RPP1, PAN5, SSZ1, RRP3, HTD2, DYS1, RRP4, PCL5, ERG7, OSH3, QNS1, PPE1, PTC7, NMD2, YHR078W, IRE1, LAM4, KSP1, SAM35,
STE12, IPI1, NAM8, RTC3, RPF1, YNG2, MSR1, HXT4, HXT5, PAL2, SFB3, GEP4, BIG1, KIC1, SBE22, GRE3, YPT35, TRR2, CDC12, ERP5, YHR112C, APE4, BZZ1, DMA1, TOM71,
ORC6, MSH1, LSM12, CIA2, EPT1, YHS7, FUR1, ARP1, YHR131C, IGO2, NSG1, YHR138C, SPS100, YHR140W, RPC10, DCD1, MRPL6, IMP3, PEX28, MTC6, SPO12, RTT107, LAM1, MPC2, SOL3,
DNA2, CDC23, THP2, MTG2, NMD3, ATG7, SPC97, CTR2, FMO1, STB5, OYE2, GND1, KOG1, GPI16, ERG9, CTF8, MDM31, NVJ1, UTP9, AIM46, SMN1, RPS4B, SCH9, CRG1, FLO5,
YHR212C, YHR218W, YIL177C, VTH1, IMA3, YIL168W, SDL1, NIT1, COA1, UBP7, GUT2, RRD1, VPR1, MLP2, SLN1, ATG32, NDC80, SSL2, REV7, TPM2, TMA108, OM45, FLX1, FKH1, TAO3,
MET18, STH1, KGD1, AYR1, POG1, QDR1, RHO3, PRM5, HIS5, NUP159, SDP1, HOS4, COX5B, HPM1, SEC24, YIL108W, PFK26, MOB1, SLM1, SHQ1, DPH1, XBP1, SGA1, FYV10, BMT5,
LYS12, RSM25, ICE2, YIL089W, AVT7, AIM19, KTR7, SDS3, CAB2, AIR1, RCI37, SEC28, SER33, MAM33, SEC6, YIL067C, FIS1, YRB2, ARC15, YIL059C, VHR1, YIL055C, PCL7, NEO1, SYG1,
AGE2, GVP36, TED1, NOT3, CST6, CKA1, CAP2, BCY1, ULP2, SSM4, EMA17, EMC5, IRR1, RPB3, HIS6, VID28, SNL1, YIL014C-A, MNT3, DOT5, FAA3, NAS2, EPS1, BET1, INP51,
YIL001W, SGN1, MPH1, DJP1, EGH1, PRI1, STS1, SQT1, VLD1, RPR2, YIR016W, MET28, YAP5, YIR020C, MRS1, YVH1, DCG1, DAL7, DAL3, NRE1, IRC24, HYR1, GTT1, YIR043C, YIR044C,
YJL225C, VTH2, IMA4, REE1, YJL215C, YJL213W, OPT1, PEX2, NUC1, LAA1, YJL206C, RCY1, PRP21, MBB1, UBP12, SOP4, SWE1, MNN5, MNN11, ATP12, ATG27, SWI3, KRE9, CPS1, TOH1,
ERG20, QCR8, HAL5, TPK1, YJL163C, JJJ2, FMP33, PIR5, HSP150, CIS3, SSY5, FBP26, INO1, DAS1, RPA34, SMT1, ROQ1, TIM17, IRC9, YAK1, RPB4, GLG2, MRS3, YJL132W, URA2,
TRK1, PBS2, SPT10, NIT2, GCD14, LSM1, MTC1, YJL119C, PHO86, MDV1, GZF3, UTP10, PRM10, YJL107C, PAM16, GSM1, GSH1, MRPL49, BCK1, RRN7, APS3, PET130, BBC1, YJL017W, TPH3,
CCT3, VTC4, RPC17, NOP9, CCT8, CTK2, CYR1, SYS1, COX16, PRE3, AVT1, MPP10, MRX12, SAG1, APL1, MHO1, SPC1, CAL4, PEX39, TMA22, ESS1, TES1, YJR020W, BNA1, RBH2,
GEA1, CPR7, RAV1, PET191, RAD26, HUL4, MLO127, GEF1, URB2, NUP85, VPS55, SSC1, TAH11, CYC1, UTR1, OSM1, RAD7, KCH1, HIT1, YJR056C, CDC8, PTK2, NTA1, CCT5, ARP3,
TOR1, YAE1, RFC2, HAM1, LIA1, OPI3, MOG1, HOC1, CDC11, MIR1, BNA2, AIM24, EAF6, YJR084W, TMH11, EMC2, BIR1, JSN1, BUD4, FIP1, IME1, YJR096W, YUH1, RSM26, VPS25,
